An enzyme

[Reaction]
* CDP-diacylglycerol + sn-glycerol 3-phosphate = CMP + 1-(3-sn-phosphatidyl)-sn-glycerol 3-phosphate

[Reactions in KEGG]
* CDP-diacylglycerol + sn-Glycerol 3-phosphate <=> CMP + Phosphatidylglycerophosphate (R01801)

[Substrates]
* CDP-diacylglycerol; sn-glycerol 3-phosphate

[Products]
* CMP; 1-(3-sn-phosphatidyl)-sn-glycerol 3-phosphate

[Pathways]
* Glycerophospholipid metabolism (map00564)
* Metabolic pathways (map01100)

The enzyme described above: CDP-diacylglycerol---glycerol-3-phosphate 1-phosphatidyltransferase
EC 2.7.8.5
Class: Transferases > Transferring phosphorus-containing groups > Transferases for other substituted phosphate groups
Systematic name: CDP-diacylglycerol:sn-glycerol-3-phosphate 1-(3-sn-phosphatidyl)transferase
Also called: glycerophosphate phosphatidyltransferase; 3-phosphatidyl-1'-glycerol-3'-phosphate synthase; CDPdiacylglycerol:glycerol-3-phosphate phosphatidyltransferase; cytidine 5'-diphospho-1,2-diacyl-sn-glycerol (CDP-diglyceride):sn-glycerol-3-phosphate phosphatidyltransferase; phosphatidylglycerophosphate synthase; phosphatidylglycerolphosphate synthase; PGP synthase; CDP-diacylglycerol-sn-glycerol-3-phosphate 3-phosphatidyltransferase; CDP-diacylglycerol:sn-glycero-3-phosphate phosphatidyltransferase; glycerol phosphate phosphatidyltransferase; glycerol 3-phosphate phosphatidyltransferase; phosphatidylglycerol phosphate synthase; phosphatidylglycerol phosphate synthetase; phosphatidylglycerophosphate synthetase; sn-glycerol-3-phosphate phosphatidyltransferase

[Comment]
* The enzyme catalyses the committed step in the biosynthesis of acidic phospholipids known by the common names phophatidylglycerols and cardiolipins.

[Orthologs]
* CDP-diacylglycerol---glycerol-3-phosphate 3-phosphatidyltransferase (PGS1, pgsA, K00995): human PGS1; budding yeast PGS1; Arabidopsis PGP1, PGPS2; E. coli pgsA

[History]
* EC 2.7.8.5 created 1972, modified 1976, modified 2016

[References]
* Hirabayashi T et al. Membrane-associated phosphatidylglycerophosphate synthetase from Escherichia coli: purification by substrate affinity chromatography on cytidine 5'-diphospho-1,2-diacyl-sn-glycerol sepharose. Biochemistry 15:5205-11 (1976) PMID:793612
* Bleasdale JE and Johnston JM. CMP-dependent incorporation of [14C]Glycerol 3-phosphate into phosphatidylglycerol and phosphatidylglycerol phosphate by rabbit lung microsomes. Biochim Biophys Acta 710:377-90 (1982) PMID:7074121
* Dowhan W. Phosphatidylglycerophosphate synthase from Escherichia coli. Methods Enzymol 209:313-21 (1992) PMID:1323047
* Kawasaki K et al. Isolation of a chinese hamster ovary (CHO) cDNA encoding phosphatidylglycerophosphate (PGP) synthase, expression of which corrects the mitochondrial abnormalities of a PGP synthase-defective mutant of CHO-K1 cells. J Biol Chem 274:1828-34 (1999) PMID:9880566
* Muller F and Frentzen M. Phosphatidylglycerophosphate synthases from Arabidopsis thaliana. FEBS Lett 509:298-302 (2001) PMID:11741606
* Babiychuk E et al. Arabidopsis phosphatidylglycerophosphate synthase 1 is essential for chloroplast  differentiation, but is dispensable for mitochondrial function. Plant J 33:899-909 (2003) PMID:12609031
